2-methyl-5-HT
Mustela putorius furo, Comparative Toxicogenomics Database, MeSH C045918

Interactions in context:
- 2-methyl-5-HT binds to and results in increased activity of HTR3A protein (PMID 10884508)
